protein phosphatase 3

Organism: Homo sapiens

Subunits
Serine/threonine-protein phosphatase 2B catalytic subunit alpha isoform (PPP3CA, UniProt Q08209), EC 3.1.3.16. Calcium-dependent, calmodulin-stimulated protein phosphatase. Many of the substrates contain a PxIxIT motif. This subunit may have a role in the calmodulin activation of calcineurin. Dephosphorylates DNM1L, HSPB1 and SSH1.
Serine/threonine-protein phosphatase 2B catalytic subunit beta isoform (PPP3CB, UniProt P16298), EC 3.1.3.16. Calcium-dependent, calmodulin-stimulated protein phosphatase. This subunit may have a role in the calmodulin activation of calcineurin.
Serine/threonine-protein phosphatase 2B catalytic subunit gamma isoform (PPP3CC, UniProt P48454), EC 3.1.3.16. Calcium-dependent, calmodulin-stimulated protein phosphatase. This subunit may have a role in the calmodulin activation of calcineurin.

Regulation
Calmodulin(123) activates (+) protein phosphatase 3
Tacrolimus inhibits (-) protein phosphatase 3
Cyclosporin A  inhibits (-) protein phosphatase 3
protein phosphatase 3 activates (+) [Nuclear factor of activated T-cells:Phosphate]